Enoxacin
KEGG drug group DG00619

Class
Antibacterial
DG01550  Quinolone
DG01549  Fluoroquinolone
Metabolizing enzyme inhibitor
DG01634  CYP1A2 inhibitor

Members
D00310  Enoxacin (USAN/INN)
D05461  Enoxacin hydrate (JP18)

Comment
ATC code: J01MA04
